# 16alpha,22,26-Trihydroxycholesterol <=> Solanidine
KEGG reaction R08508

[Equation]
16alpha,22,26-Trihydroxycholesterol <=> Solanidine

[Compounds]
Solanidine (C06543, C27H43NO)
16alpha,22,26-Trihydroxycholesterol (C22448, C27H46O4)

[Pathways]
Biosynthesis of various alkaloids (map00996)

[Comment]
unclear reaction
multi-step reaction
incomplete reaction
